Structure and biosynthetic pathways of glutathione (GSH) and phytochelatin (PC)
Microalgal Metallothioneins and Phytochelatins and Their Potential Use in Bioremediation. Sergio Balzano, et al. Front Microbiol. 2020;11:517. PMC7216689, F3

Structure and biosynthetic pathways of glutathione (GSH) and phytochelatin (PC). Three-letter abbreviations correspond to amino acid codes. (A) The biosynthetic pathway of GSH and PC consists of two and three reactions, respectively. First, a cysteine unit binds to the carboxylic group of the side chain of glutamic acid residue to form γ-glutamylcysteine, and this reaction is catalyzed by glutamate–cysteine ligase (GCL), then γ-glutamylcysteine binds to a glycine residue to form glutathione, and glutathione synthetase (GSHS) catalyses this reaction. PC-synthase (PCS) might then bind two or more GSH units to form phytochelatins. (B) Example of PC–metal complexes for divalent cations. M2+ denotes bivalent metal cations, whereas cysteine residues are indicated in red.
